Reaction: Fumiquinazoline F + 3 [Reduced NADPH---hemoprotein reductase] + 2 Oxygen <=> Fumiquinazoline F-indoline-2',3'-diol + 3 [Oxidized NADPH---hemoprotein reductase] + 2 H2O
KEGG reaction R12418

## Equation
Fumiquinazoline F + 3 [Reduced NADPH---hemoprotein reductase] + 2 Oxygen <=> Fumiquinazoline F-indoline-2',3'-diol + 3 [Oxidized NADPH---hemoprotein reductase] + 2 H2O

## Compounds
  H2O (C00001, H2O)
  Oxygen (C00007, O2)
  [Reduced NADPH---hemoprotein reductase] (C03024)
  [Oxidized NADPH---hemoprotein reductase] (C03161)
  Fumiquinazoline F (C22145, C21H18N4O2)
  Fumiquinazoline F-indoline-2',3'-diol (C22146, C21H20N4O4)

## Pathways
  Biosynthesis of various other secondary metabolites (map00997)
  Metabolic pathways (map01100)
  Biosynthesis of secondary metabolites (map01110)

## Modules
  Fumiquinazoline biosynthesis, tryptophan + alanine + anthranilate => fumiquinazoline (M00901)

## Enzymes
  (EC 1.14.14.-)

## Orthologs
  fumiquinazoline F monooxygenase (FMQB, K23666)

## Comment
  fumiquinazoline F monooxygenase
